XAN (cpd00309) in ModelSEED biochemistry

formula C5H4N4O2, charge 0, mass 152.0; SMILES Oc1nc(O)c2nc[nH]c2n1; InChIKey LRFVTYWOQMYALW-UHFFFAOYSA-N

Synonyms: 1-H-purine-2,6-dione, 3,7-dihydro(9CI); 2,6-dihydroxypurine; 2,6-dioxo-1,2,3,6-tetrahydropurine; 2,6-dioxopurine; 3,9-dihydro-1H-purine-2,6-dione; 9H-purine-2,6-(1H,3H)-dione; XANTHINE; Xanthine

KEGG C00385; MetaCyc XANTHINE; ChEBI 17712; BiGG xan

Formed in:
- H2O + H+ + Guanine <=> NH3 + XAN (rxn01225, EC 3.5.4.3)
- H2O + NAD + HYXN <=> NADH + H+ + XAN (rxn01297, EC 1.17.1.4)
- H2O + O2 + HYXN => H2O2 + XAN (rxn01298, EC 1.17.3.2)
- PPi + XMP <=> PRPP + XAN (rxn01544, EC 2.4.2.22, 2.4.2.8)
- H2O + Xanthosine <=> D-Ribose + XAN (rxn01545, EC 3.2.2.1, 3.2.2.8)
- Phosphate + Xanthosine <=> XAN + Ribose 1-phosphate (rxn01649, EC 2.4.2.-, 2.4.2.1)
- H+ [outside] + XAN [outside] <=> H+ [inside] + XAN [inside] (rxn05202, EC 2.A.40.-.-)
- NADH + O2 + H+ + 7-Methylxanthine => H2O + NAD + Formaldehyde + XAN (rxn07755, EC 1.14.13.128)
- NADPH + O2 + H+ + 7-Methylxanthine => H2O + NADP + Formaldehyde + XAN (rxn07756, EC 1.14.13.128)
- NADH + O2 + H+ + 3-Methylxanthine => H2O + NAD + Formaldehyde + XAN (rxn07757, EC 1.13.12.-)
- NADPH + O2 + H+ + 3-Methylxanthine => H2O + NADP + Formaldehyde + XAN (rxn07758, EC 1.13.12.-)
- NADH + O2 + H+ + 1-Methylxanthine => H2O + NAD + Formaldehyde + XAN (rxn07759, EC 1.13.12.-)
- NADPH + O2 + H+ + 1-Methylxanthine => H2O + NADP + Formaldehyde + XAN (rxn07760, EC 1.13.12.-)
- XAN [inside] <=> XAN [outside] (rxn09378)
- H+ [outside] + XAN [third compartment] <=> H+ [inside] + XAN [inside] (rxn12440)
- H2O + Xanthosine => XAN + beta-D-Ribofuranose (rxn15307, EC 3.2.2.1)
- O2 + H+ + 7-Methylxanthine + NADH-P-OR-NOP <=> H2O + Formaldehyde + XAN + NAD-P-OR-NOP (rxn21901, EC 1.14.13.128)
- H+ + 3-Methylxanthine + Demethylated-methyl-acceptors <=> XAN + Methylated-methyl-acceptors (rxn21927)
- O2 + H+ + 1-Methylxanthine + NADH-P-OR-NOP <=> H2O + Formaldehyde + XAN + NAD-P-OR-NOP (rxn22941, EC 1.14.13.178)
- H2O + Xanthosine <=> XAN + RIBOSE (rxn26066, EC 3.2.2.1)
- H2O + 2 H+ + 2-oxoadenine => NH3 + XAN (rxn26446)
- H2O + HYXN => 2 H+ + XAN (rxn28797)
- Guanine => NH3 + XAN (rxn30692)
- NAD + HYXN => NADH + XAN (rxn30919)
- H2O + Xanthosine => XAN + Ribose (rxn30981)
- O2 + H+ + 3-Methylxanthine + NADH-P-OR-NOP <=> H2O + Formaldehyde + XAN + NAD-P-OR-NOP (rxn42064)
- H2O [inside] + ATP [inside] + XAN [outside] => ADP [inside] + Phosphate [inside] + H+ [inside] + XAN [inside] (rxn56554)
- H2O + HYXN + Acceptor <=> XAN + Donor-H2 (rxn57208)
Consumed in:
- H2O + NAD + XAN <=> NADH + H+ + Urate (rxn01522, EC 1.1.1.204, 1.17.1.4)
- H2O + O2 + XAN => H2O2 + Urate (rxn01524, EC 1.17.3.2)
- H2O + XAN => H+ + 5-Ureido-4-imidazole carboxylate (rxn01543, EC 3.5.2.-)
- 2 S-Adenosyl-L-methionine + XAN => 2 S-Adenosyl-homocysteine + 2 H+ + Theophylline (rxn12060)
- S-Adenosyl-L-methionine + XAN => S-Adenosyl-homocysteine + H+ + 3-Methylxanthine (rxn24324)
- NAD + XAN => NADH + Urate (rxn30995)
- O2 + 2-Oxoglutarate + XAN => CO2 + Succinate + Urate (rxn40611, EC 1.14.11.48)
- S-Adenosyl-L-methionine + XAN <=> S-Adenosyl-homocysteine + H+ (rxn42052)
- Inosine + XAN => Xanthosine (rxn60633)